# XPA-ERCC1-ERCC4 complex

Organism: Homo sapiens

## Subunits
DNA excision repair protein ERCC-1 (ERCC1, UniProt P07992). Isoform 1: Non-catalytic component of a structure-specific DNA repair endonuclease responsible for the 5'-incision during DNA repair. Responsible, in conjunction with SLX4, for the first step in the repair of interstrand cross-links (ICL). Participates in the processing of anaphase bridge-generating DNA structures, which consist in incompletely processed DNA lesions arising during S or G2 phase, and can result in cytokinesis failure. Also required for homology-directed repair (HDR) of DNA double-strand breaks, in conjunction with SLX4.
DNA repair endonuclease XPF (ERCC4, UniProt Q92889), EC 3.1.-.-. Structure-specific DNA repair endonuclease responsible for the 5-prime incision during DNA repair. Involved in homologous recombination that assists in removing interstrand cross-link
DNA repair protein complementing XP-A cells (XPA, UniProt P23025)